Caption: Schematic summary of the AR structure, AR-directed treatments, and interactions with BRD4 and OCT1. (A) Overview of the AR locus, the structure of full length (FL) and variant (AR-V7, ARv567es) forms of the AR, and various AR-targeted treatments that are approved (green) or in development (yellow). (B) Summary of the interactions between different forms of the AR, BRD4, and OCT1 on chromatin.
Paper: Recent Discoveries in the Androgen Receptor Pathway in Castration-Resistant Prostate Cancer. Daisuke Obinata, et al. Front Oncol. 2020;10:581515. PMC7578370, F1
Pathway figure: Schematic summary of the AR structure, AR-directed treatments, and interactions with BRD4 and OCT1
